EC 2.3.1.213: cyanidin 3-O-(6-O-glucosyl-2-O-xylosylgalactoside) 6'''-O-hydroxycinnamoyltransferase

Class: Transferases (EC 2.-.-.-) > Acyltransferases (EC 2.3.-.-) > Transferring groups other than amino-acyl groups (EC 2.3.1.-)
Reaction catalysed:
- cyanidin 3-O-(6-O-glucosyl-2-O-xylosylgalactoside) betaine + 1-O-[(E)-4-coumaroyl]-beta-D-glucose = cyanidin 3-O-[6-O-(6-O-4-hydroxycinnamoyl-beta-D-glucosyl)-2-O-beta-D-xylosyl-beta-D-galactoside] + beta-D-glucose + H(+)
Rhea reactions: cyanidin 3-O-(6-O-glucosyl-2-O-xylosylgalactoside) betaine + 1-O-[(E)-4-coumaroyl]-beta-D-glucose = cyanidin 3-O-[6-O-(6-O-4-hydroxycinnamoyl-beta-D-glucosyl)-2-O-beta-D-xylosyl-beta-D-galactoside] + beta-D-glucose + H(+) (RHEA:35399)
Comments:
- Isolated from the plant Daucus carota (Afghan cultivar carrot).
- In addition to 1-O-(4-hydroxycinnamoyl)-beta-D-glucose, the enzyme can use the 1-O-sinapoyl- and 1-O-feruloyl- derivatives of beta-D-glucose.
